The Chaparone Protein, Xport-A (Xprot-A) Family (TC 8.A.235)

Transporter Classification Database family. Class 8: Accessory Factors Involved in Transport; subclass 8.A: Auxiliary transport proteins.

The Chaparone Protein, Xport-A (Xprot-A) Family Xport-A functions as a chaperone by stabilizing the first five transmembrane domains of rhodopsin-1 (Rh1) (Gaspar et al. 2023). Rhodopsin-1 is the main photosensitive protein of Drosophila. It is a seven-transmembrane domain protein, which is inserted co-translationally in the endoplasmic reticulum (ER) membrane. Biogenesis of Rh1 occurs in the ER, where various chaperones interact with Rh1 to aid in its folding and subsequent transport from the ER to the rhabdomere, the light-sensing organelle of the photoreceptors. Xport-A has been proposed as a chaperone/transport factor for Rh1. Gaspar et al. 2023 proposed a model where Xport-A functions as a chaperone during the biogenesis of Rh1 in the ER by stabilizing the first five TMSs of Rh1.